Organism: Mus musculus
Source: TRRUST v2
Content: regulatory links found by sentence-based text mining and checked by hand

Targets, direction not stated (1):
- Igf2 (insulin-like growth factor 2): PMID 20966046

Transcription factor: Ddx5 (DEAD box helicase 5)
